superpathway of L-alanine fermentation (Stickland reaction)

Source: MetaCyc pathway diagram

Identifier: PROPFERM-PWY

Processes:
1. 2-oxoglutarate + ala <=> glu + pyruvate
   catalysed by: AlaB; tryptophan aminotransferase [cytoplasm]; AlaA; alanine transaminase; AlaC; alanine aminotransferase; ALT1; ALT2; Aat; alanine aminotransferase (needs or is activated by PLP) (inhibited by Hg2+, carboxymethoxylamine, p-hydroxymercuribenzoate, hydroxylamine)
2. pyruvate + H+ + NADH <=> (R)-lactate + NAD+
   catalysed by: 182520; VanH; D-lactate dehydrogenase (inhibited by azide, arsenate, EDTA, Mg2+, ATP, 2,4-dinitrophenol, hydroxylamine); LdhD; D-lactate dehydrogenase; LdhA (needs or is activated by 2-oxobutanoate, pyruvate) (inhibited by oxamate, ATP)
3. (R)-lactate + propanoyl-CoA <=> (R)-lactoyl-CoA + propanoate
   catalysed by: Pct
4. (R)-lactoyl-CoA <=> H2O + acryloyl-CoA
   catalysed by: lactyl-CoA dehydratase (LcdB, LcdA) (needs or is activated by ATP, riboflavin, Mg2+, an iron-sulfur cluster, FMN) (inhibited by azide, arsenate, hydroxylamine, 2,4-dinitrophenol)
5. NADH + acryloyl-CoA + H+ => NAD+ + propanoyl-CoA
   catalysed by: acryloyl-CoA reductase (AcrC, AcrA, AcrB)
6. phosphate + acetyl-CoA <=> coenzyme A + acetyl phosphate
   catalysed by: Pta (needs or is activated by ammonium chloride, Mg2+) (inhibited by ammonium sulfate); phosphate acetyltransferase; Pta; Pta [plasma membrane] (needs or is activated by K+ [plasma membrane]) (inhibited by sulfate [plasma membrane], arsenate [plasma membrane], phosphate [plasma membrane], Na+ [plasma membrane]); phosphotransacetylase; EutD (needs or is activated by pyruvate); Cre09.g396650.t1.1 [chloroplast]; PduL; Pta (needs or is activated by K+, ammonium) (inhibited by Na+); Pta (needs or is activated by phosphoenolpyruvate, pyruvate) (inhibited by NADH, ADP, NADPH, ATP, pyruvate, phosphoenolpyruvate)
7. ADP + acetyl phosphate <=> acetate + ATP
   catalysed by: acetate kinase; AckA; EutP; AckA (needs or is activated by Mn2+) (inhibited by Hg2+, p-hydroxymercuribenzoate); AckA (needs or is activated by Mg2+) (inhibited by p-chloromercuribenzoate); Ack (needs or is activated by Mg2+) (inhibited by phenylglyoxal, diethylpyrocarbonate); EutQ; PurT; 129982 [chloroplast]; acetate kinase (needs or is activated by Mg2+)
8. acetate + propanoyl-CoA <=> propanoate + acetyl-CoA
   catalysed by: Pct
9. CO2 + 2 a reduced ferredoxin [iron-sulfur] cluster + H+ + acetyl-CoA <=> pyruvate + 2 an oxidized ferredoxin [iron-sulfur] cluster + coenzyme A
   catalysed by: pyruvate:ferredoxin oxidoreductase (β subunit, α subunit) (needs or is activated by thiamine diphosphate, a [4Fe-4S] iron-sulfur cluster) (inhibited by coenzyme A); pyruvate synthase (PorA, PorC, PorB, PorD); pyruvate-ferredoxin oxidoreductase; pyruvate decarboxylase / pyruvate ferredoxin oxidoreductase (PorA, PorD, PorB, PorG); OFOR (2-oxoacid:ferredoxin oxidoreductase α subunit, 2-oxoacid:ferredoxin oxidoreductase β subunit); pyruvate:ferredoxin oxidoreductase; PfoA (needs or is activated by thiamine diphosphate) (inhibited by coenzyme A); pyruvate:ferredoxin oxidoreductase (PorB, PorC, PorD, PorA) (needs or is activated by a [4Fe-4S] iron-sulfur cluster, a [2Fe-2S] iron-sulfur cluster, thiamine diphosphate) (inhibited by nitrite); Cre11.g473950.t1.1; pyruvate synthase (PorA, PorC, PorD, PorB); pyruvate synthase; PfoA (needs or is activated by thiamine diphosphate, a [4Fe-4S] iron-sulfur cluster) (inhibited by acetyl-CoA); pyruvate:ferredoxin oxidoreductase (PorE, PorA, PorB, PorD, PorG)
10. ammonium + 2-oxoglutarate + NADH + H+ <=> H2O + glu + NAD+
   catalysed by: YDL215C; GdhA; glutamate dehydrogenase (NAD-dependent); glutamate dehydrogenase; GdhA (needs or is activated by ser, asp, leu, phe, cys, gln, asn, ile, lys, met, ala, trp, gly, thr, arg, his, val, tyr) (inhibited by succinate, hydroxylamine, oxaloacetate, NADH, fumarate, adipate, NADP+, glu, glutarate, 2-oxoglutarate, (S)-malate)
